hematide
Macaca fascicularis, Comparative Toxicogenomics Database, MeSH C514771

Effects on cell and tissue processes:
- [hematide analog binds to and results in increased activity of EPOR protein] which affects positive regulation of erythrocyte differentiation, in Erythrocytes (PMID 23911802)
